Ganglioside GT1a(t18:0)
=======================

SwissLipids class SLM:000758584.
Synonyms: N-acetyl-alpha-neuraminosyl-(2->8)-N-acetyl-alpha-neuraminosyl-(2->3)-beta-D-galactosyl-(1->3)-N-acetyl-beta-D-galactosaminyl-(1->4)-[N-acetyl-alpha-neuraminosyl-(2->3)]-beta-D-galactosyl-(1->4)-beta-D-glucosyl-(1<->1')-ceramide(t18:0)(3-)
Parent class: Ganglioside GT1a
Formula: C78H129N5O48R
SMILES: [C@@]1(O[C@H]2[C@H]([C@H](O[C@H]([C@@H]2O)O[C@@H]3[C@H](O[C@@H](OC[C@@H]([C@@H]([C@@H](CCCCCCCCCCCCCC)O)O)NC(=O)*)[C@@H]([C@H]3O)O)CO)CO)O[C@H]4[C@@H]([C@H]([C@@H](O)[C@H](O4)CO)O[C@H]5[C@@H]([C@@H](O[C@]6(O[C@]([C@@H]([C@H](C6)O)NC(C)=O)([C@@H]([C@H](O[C@]7(O[C@]([C@@H]([C@H](C7)O)NC(C)=O)([C@@H]([C@@H](CO)O)O)[H])C(=O)[O-])CO)O)[H])C([O-])=O)[C@H]([C@H](O5)CO)O)O)NC(C)=O)(O[C@]([C@H](NC(=O)C)[C@H](C1)O)([C@@H]([C@H](O)CO)O)[H])C([O-])=O
ChEBI: CHEBI:141721
Lipid structures in the class: 85